Organism: Bos taurus
Type: enzyme
EC: 3.1.1.64, 5.3.3.22
General function: Secondary metabolites biosynthesis, transport and catabolism
Specific function: Critical isomerohydrolase in the retinoid cycle involved in regeneration of 11-cis-retinal, the chromophore of rod and cone opsins. Catalyzes the cleavage and isomerization of all-trans-retinyl fatty acid esters to 11-cis-retinol which is further oxidized by 11-cis retinol dehydrogenase to 11-cis-retinal for use as visual chromophore (PubMed:16096063, PubMed:19805034, PubMed:20100834). Essential for the production of 11-cis retinal for both rod and cone photoreceptors. Also capable of catalyzing the isomerization of lutein to meso-zeaxanthin an eye-specific carotenoid (By similarity). The soluble form binds vitamin A (all-trans-retinol), making it available for LRAT processing to all-trans-retinyl ester. The membrane form, palmitoylated by LRAT, binds all-trans-retinyl esters, making them available for IMH (isomerohydrolase) processing to all-cis-retinol. The soluble form is regenerated by transferring its palmitoyl groups onto 11-cis-retinol, a reaction catalyzed by LRAT (PubMed:15186777).

Associated metabolites
Palmitic acid; Vitamin A; Retinyl ester

Protein: Retinal pigment epithelium-specific 65 kDa protein (gene RPE65, UniProt Q28175, BMDBP01341)